Opn4, opsin 4 (Rattus norvegicus)
=================================

Lipid-related gene in the LIPID MAPS Proteome Database (LMP012955). Gene ID 192223. UniProt Q8R456.

Map Location: 16p15
Summary: visual pigment of phototransducing retinal ganglion cells involved in setting the circadian clock [RGD, Feb 2006]
Reactome pathways: Class A/1 (Rhodopsin-like receptors); G alpha (q) signalling events; GPCR downstream signaling; GPCR ligand binding; Gastrin-CREB signalling pathway via PKC and MAPK; Opsins; Signal Transduction; Signaling by GPCR
GO function: 11-cis retinal binding (ISS); G-protein coupled photoreceptor activity (IDA)
GO process: phototransduction (IDA); protein-chromophore linkage (IEA); regulation of circadian rhythm (ISS); rhodopsin mediated signaling pathway (IEA); rhythmic process (IEA); visual perception (IEA)
GO component: integral component of membrane (TAS); plasma membrane (IEA)
Domains: G protein-coupled receptor, rhodopsin-like; GPCR, rhodopsin-like, 7TM; Opsin; Visual pigments (opsins) retinal binding site